Pathway figure: Adipose tissue pathways regulated by sirtuins (SIRTs) and poly(ADP-ribose) polymerases (PARPs) based on current literature in mouse models, adipocyte cell lines and human studies
Paper: Adipose tissue NAD+-homeostasis, sirtuins and poly(ADP-ribose) polymerases -important players in mitochondrial metabolism and metabolic health. Riikka Jokinen, et al. Redox Biol. 2017 Aug;12:246-263. PMC5343002, F3
Automatic matches of the figure's words to Homo sapiens gene names (unchecked): SIRT2, SIRT3, SIRT4, SIRT6, SIRT7, NAMPT, SIRT1, PARP1

Caption: Adipose tissue pathways regulated by sirtuins (SIRTs) and poly(ADP-ribose) polymerases (PARPs) based on current literature in mouse models, adipocyte cell lines and human studies. The effect of obesity on white and brown adipose tissue NAD+ levels and expression levels of SIRTs, PARPs and NAD+ biosynthesis gene nicotinamide phosphoribosyltransferase (NAMPT) are also shown in separate boxes next to both tissues. Arrows indicate increased (↑), decreased (↓) or unchanged (−) pathway activity/gene expression level. OXPHOS; oxidative phosphorylation.
